EC 1.2.98.1: formaldehyde dismutase

Reaction catalysed:
- 2 formaldehyde + H2O = methanol + formate + H(+)
Comments:
- Enzyme-bound NADPH formed by oxidation of formaldehyde to formate is oxidized back to NADP(+) by reaction with a second formaldehyde, yielding methanol.
- The enzyme from Mycobacterium sp. DSM 3803 also catalyzes the reactions of EC 1.1.99.36 and EC 1.1.99.37.
- Formaldehyde and acetaldehyde can act as donors; formaldehyde, acetaldehyde and propanal can act as acceptors.
- Formerly EC 1.2.99.4.
Class: Oxidoreductases (EC 1.-.-.-) > Acting on the aldehyde or oxo group of donors (EC 1.2.-.-) > With other, known, acceptors (EC 1.2.98.-)
Rhea reactions: 2 formaldehyde + H2O = methanol + formate + H(+) (RHEA:19221)
Cofactors recorded on its proteins: Zn(2+) (2), NAD(+) (1), NADH (1)

Swiss-Prot proteins (2 in 1 organisms):
- Pseudomonas putida (Arthrobacter siderocapsulatus): fdhA (P46154), fdm (Q52078)
